Reaction: L-Lactate + 3-Acetylpyridine-adenine dinucleotide <-> Pyruvate + H+ + Reduced 3-acetylpyridine-adenine dinucleotide (SABIO-RK)

Homo sapiens: L-lactate dehydrogenase (EC 1.1.1.27).
  L-Lactate + 3-Acetylpyridine-adenine dinucleotide => H+ + Pyruvate + Reduced 3-acetylpyridine-adenine dinucleotide; rate law Michaelis-Menten; pH 9.2, 25 °C; concentration(L-Lactate) 0.1 M, concentration(unknown compound) 4e-09 to 1e-08 M, concentration(3-Acetylpyridine-adenine dinucleotide) 0.001 M, kcat 4 s^-1, kcat/Km(3-Acetylpyridine-adenine dinucleotide) 7e+04 M^-1 s^-1, Km(3-Acetylpyridine-adenine dinucleotide) 5.6e-05 M
  3-Acetylpyridine-adenine dinucleotide + L-Lactate => Reduced 3-acetylpyridine-adenine dinucleotide + Pyruvate + H+; rate law Michaelis-Menten; pH 9.2, 25 °C; kcat 2.833 s^-1, concentration(L-Lactate) 0.1 M, kcat/Km(3-Acetylpyridine-adenine dinucleotide) 7.667e+06 M^-1 s^-1, concentration(3-Acetylpyridine-adenine dinucleotide) 0.001 M, concentration(unknown compound) 4e-09 to 1e-08 M, Km(3-Acetylpyridine-adenine dinucleotide) 3.7e-05 M
Lactobacillus pentosus: L-lactate dehydrogenase (EC 1.1.1.27), ldh (P56511). Source: D- and L-lactic acid dehydrogenases in Lactobacillus plantarum (PMID 13815938).
  H2O + L-Lactate + 3-Acetylpyridine-adenine dinucleotide => H+ + Pyruvate + Reduced 3-acetylpyridine-adenine dinucleotide; rate law Michaelis-Menten; pH 7.5, 25 °C; concentration(3-Acetylpyridine-adenine dinucleotide) 0.00075 M, concentration(L-Lactate) 0.02 to 0.08 M, concentration(unknown compound) 0.002 katal l^-1, Km(L-Lactate) 0.0071 M
Plasmodium falciparum: L-lactate dehydrogenase (EC 1.1.1.27).
  3-Acetylpyridine-adenine dinucleotide + L-Lactate => Reduced 3-acetylpyridine-adenine dinucleotide + Pyruvate + H+; rate law Michaelis-Menten; recombinant; pH 9.2, 25 °C; kcat/Km(3-Acetylpyridine-adenine dinucleotide) 6.833e+06 M^-1 s^-1, concentration(3-Acetylpyridine-adenine dinucleotide) 0.001 M, kcat 850 s^-1, Km(3-Acetylpyridine-adenine dinucleotide) 0.000123 M, concentration(L-Lactate) 0.1 M, concentration(unknown compound) 4e-09 to 1e-08 M
Plasmodium falciparum: L-lactate dehydrogenase (EC 1.1.1.27), LDH-P (Q71T02), P13774, Q76NM3. Source: Comparative structural analysis and kinetic properties of lactate dehydrogenases from the four species of human malarial parasites (PMID 15147206).
  L-Lactate + 3-Acetylpyridine-adenine dinucleotide => H+ + Reduced 3-acetylpyridine-adenine dinucleotide + Pyruvate; recombinant; pH 9.2, 25 °C; Km(3-Acetylpyridine-adenine dinucleotide) 0.000123 ± 4e-06 M, kcat 250 ± 33.33 s^-1, kcat/Km(3-Acetylpyridine-adenine dinucleotide) 2e+06 M^-1 s^-1, concentration(L-Lactate) 0.1 M
Plasmodium malariae: L-lactate dehydrogenase (EC 1.1.1.27).
  3-Acetylpyridine-adenine dinucleotide + L-Lactate => H+ + Pyruvate + Reduced 3-acetylpyridine-adenine dinucleotide; recombinant; pH 9.2, 25 °C; concentration(L-Lactate) 0.1 M, kcat 233.3 ± 5 s^-1, kcat/Km(3-Acetylpyridine-adenine dinucleotide) 1.333e+06 M^-1 s^-1, Km(3-Acetylpyridine-adenine dinucleotide) 0.000168 ± 1.2e-05 M
Plasmodium ovale: L-lactate dehydrogenase (EC 1.1.1.27).
  3-Acetylpyridine-adenine dinucleotide + L-Lactate => Reduced 3-acetylpyridine-adenine dinucleotide + Pyruvate + H+; recombinant; pH 9.2, 25 °C; concentration(L-Lactate) 0.1 M, Km(3-Acetylpyridine-adenine dinucleotide) 0.000408 ± 2.6e-05 M, kcat/Km(3-Acetylpyridine-adenine dinucleotide) 3.833e+05 M^-1 s^-1, kcat 153.3 ± 5 s^-1
Plasmodium vivax: L-lactate dehydrogenase (EC 1.1.1.27), LDH (Q4PRK9), Q6JH30. Source: Comparative structural analysis and kinetic properties of lactate dehydrogenases from the four species of human malarial parasites (PMID 15147206).
  L-Lactate + 3-Acetylpyridine-adenine dinucleotide => H+ + Pyruvate + Reduced 3-acetylpyridine-adenine dinucleotide; recombinant; pH 9.2, 25 °C; concentration(L-Lactate) 0.1 M, kcat/Km(3-Acetylpyridine-adenine dinucleotide) 1.833e+06 M^-1 s^-1, Km(3-Acetylpyridine-adenine dinucleotide) 0.000182 ± 1.3e-05 M, kcat 333.3 ± 6.667 s^-1
Toxoplasma gondii: L-lactate dehydrogenase (EC 1.1.1.27).
  Pyruvate + Reduced 3-acetylpyridine-adenine dinucleotide + H+ => L-Lactate + 3-Acetylpyridine-adenine dinucleotide; rate law Substrate inhibition; recombinant; pH 7.5, 25 °C; Ki(Pyruvate) 0.025 ± 0.005 M, kcat 30 ± 2 s^-1, Km(Pyruvate) 0.000814 ± 0.000147 M, concentration(Pyruvate) 0 to 0.04 M, concentration(unknown compound) 7.2e-09 M, concentration(Reduced 3-acetylpyridine-adenine dinucleotide) 0.00018 M
Toxoplasma gondii: L-lactate dehydrogenase (EC 1.1.1.27). Source: The kinetic properties and sensitivities to inhibitors of lactate dehydrogenases (LDH1 and LDH2) from Toxoplasma gondii: comparisons with pLDH from Plasmodium falciparum (PMID 11704270).
  3-Acetylpyridine-adenine dinucleotide + L-Lactate => Pyruvate + Reduced 3-acetylpyridine-adenine dinucleotide + H+; tissue tachyzoite; recombinant; pH 9.2, 25 °C; Km(3-Acetylpyridine-adenine dinucleotide) 5e-05 M, concentration(L-Lactate) 0.1 M, kcat 566.7 s^-1, kcat/Km(L-Lactate) 1.133e+07 M^-1 s^-1, concentration(3-Acetylpyridine-adenine dinucleotide) 0.001 M
  3-Acetylpyridine-adenine dinucleotide + L-Lactate => Pyruvate + Reduced 3-acetylpyridine-adenine dinucleotide + H+; tissue bradyzoite; recombinant; pH 9.2, 25 °C; Km(3-Acetylpyridine-adenine dinucleotide) 7.8e-05 M, kcat/Km(L-Lactate) 2.833e+06 M^-1 s^-1, concentration(L-Lactate) 0.1 M, concentration(3-Acetylpyridine-adenine dinucleotide) 0.001 M, kcat 216.7 s^-1